Caption: Expression levels of genes in ABA biosynthetic and metabolic pathways, IAA biosynthetic pathway and SA biosynthetic pathway. In both treatment groups, the relative expression changes of all organs in all sampling stages were log2 times of that in flower at veraison stage. Key genes (ertZ, ZEP, NCED1, ABA3, AAO3, CYP707A, BG1, UGTs, TAR1, TAA1, CYP79B, AMI, YUC1, AAO, NIT, PAL, ICS, BA2H and IPL) expression levels were reflected as heat map. * Indicates a significant difference between the two treatments, while ** indicates an extremely significant difference between the two treatments. (A) ABA biosynthesis and metabolic pathway. (B) IAA biosynthesis pathway. (C) SA biosynthesis pathway.
Paper: Effects of root restriction on phytohormone levels in different growth stages and grapevine organs. Jiajia Li, et al. Sci Rep. 2022;12:1323. PMC8789776, F6
Pathway figure: Root restriction on phytohormone levels in different growth stages and grapevine organs
